(2E,14E,18E)-lycopatriene (cpd32885) in ModelSEED biochemistry

formula C40H76, charge 0, mass 557.04; SMILES CC(C)=CCC[C@@H](C)CCC[C@@H](C)CCC/C(C)=C/CC/C=C(\C)CCC[C@H](C)CCC[C@H](C)CCCC(C)C; InChIKey YFTFJUGGUKHGMJ-PQPPKSKMSA-N

MetaCyc CPD-20658

Formed in:
- Donor-H2 + (2E,10E,14E,18E)-lycopatetraene <=> Acceptor + (2E,14E,18E)-lycopatriene (rxn44826)
Consumed in:
- Donor-H2 + (2E,14E,18E)-lycopatriene <=> Acceptor + (6R,10R,14E,18E,23R,27R)-2,6,10-octamethyldotriaconta-14,18-diene (rxn42606)